A KEGG ortholog group

Pathways
  Peroxisome (map04146)
  Peroxisome - yeast (map04149)

Diseases
  Neonatal adrenoleukodystrophy (H00177)
  Peroxisome biogenesis disorder (H00205)

Functional classification
  KEGG Orthology (KO) > Brite Hierarchies > Protein families: signaling and cellular processes > Transporters
  Transporters > Other transporters > Pores ion channels

Name of this ortholog: peroxin-11B
KEGG ortholog K13352
Symbol: PEX11B

Genes in model organisms
  Homo sapiens (human): 101060567, PEX11B
  Mus musculus (house mouse): Pex11b
  Drosophila melanogaster (fruit fly): Pex11ab
  Saccharomyces cerevisiae (budding yeast): PEX11
  Rattus norvegicus (rat): Pex11b
  Danio rerio (zebrafish): pex11b

Cross-references
  TC: 1.A.101.1 3.A.20.1.1

References
  Schrader M et al. Expression of PEX11beta mediates peroxisome proliferation in the absence of extracellular stimuli. J Biol Chem 273:29607-14 (1998) PMID:9792670
